Relations of Homo sapiens LINC02627 in Comparative Toxicogenomics Database, through Pathway Commons

LINC02627 is affected by aflatoxin B1 [PMID 30157460].